Organism: Homo sapiens

Regulation collected from pathway and interaction resources:
- MTOR (Serine/threonine-protein kinase mTOR) acts on [this gene product] [ACSN; PMID 18046414]
- Binding partners, no direction known: COPS6 [HPRD, SPIKE; PMID 16169070]

Intercellular roles and location: intracellular

Target: COX5A
Identifier: P20674
Protein name: Cytochrome c oxidase subunit 5A, mitochondrial